Reaction: L-alanine (MNXM1105732) + L-histidine (MNXM1107769) = L-alanyl-L-histidine (MNXM1368628) + H2O (WATER)
Mass and charge balanced.
Compounds:
- L-alanine (MNXM1105732; chebi:57972), C3H7NO2, charge 0, SMILES C[C@H]([NH3+])C(=O)[O-]
- L-histidine (MNXM1107769; chebi:57595), C6H9N3O2, charge 0, SMILES [NH3+][C@@H](CC1=CNC=N1)C(=O)[O-]
- L-alanyl-L-histidine (MNXM1368628; chebi:74388), C9H14N4O3, charge 0, SMILES C[C@H]([NH3+])C(=O)N[C@@H](CC1=CN=CN1)C(=O)[O-]
- H2O (WATER; mnx:WATER), H2O, charge 0, SMILES [H]O[H]

The same reaction in each source database:
- MetaCyc: L-alanyl-L-histidine + H2O => L-alanine + L-histidine
- Rhea: L-alanyl-L-histidine + H2O = L-histidine + L-alanine
- ModelSEED: H2O + Ala-His = L-Alanine + L-Histidine

Names: RXN0-6978.c; Ala-His aminopeptidase; aminopeptidase; methionyl aminopeptidase; cytosol non-specific dipeptidase
EC numbers: 3.4.13.18 (cytosol non-specific dipeptidase)
Source identifiers: MetaCyc RXN0-6978, Rhea 37283, ModelSEED rxn12642
MetaNetX MNXR123347
